Reaction: H2O + Chlorophyll b <-> Phytol + Chlorophyllide b (SABIO-RK)
Pathways: Biosynthesis of secondary metabolites; Metabolic pathways; Porphyrin and chlorophyll metabolism
KEGG Reaction: R09068
MetaNetX Reaction: MNXR150497

Triticum aestivum: chlorophyllase (EC 3.1.1.14). Source: Mechanistic analysis of wheat chlorophyllase (PMID 15913540).
  Chlorophyll b + H2O => Phytol + Chlorophyllide b